KRT8P45 (Homo sapiens): relations recorded in Comparative Toxicogenomics Database

KRT8P45 is affected by benzo[a]pyrene [PMID 32234424]; perfluorooctane-1-sulfonic acid [PMID 27153767].